# SMARCA5
Organism: Homo sapiens

Complexes listed under this subunit:
1. WICH complex: SMARCA5, SMARCA1, BAZ1B [Compleat; PMID 11980720]
2. HT_DM_Cluster434: SMARCA5, SMARCA1, CECR2 [Compleat; PMID 22036573]
3. Gata1-Snf2h complex: SMARCA5, GATA1, SMARCA1 [Compleat; PMID 15920471]
4. ISW2/yCHRAC: SMARCA5, SMARCA1, DDX10, CHRAC1, BAZ1A, BAZ1B [Compleat; PMID 14673157]
5. B-WICH complex: CHEBI:18111, MYO1C, SMARCA5, SF3B1, DEK, ERCC6, MYBBP1A, DDX21, BAZ1B [SIGNOR]
6. Nucleolar remodeling complex (NoRC complex): SMARCA5, SMARCA1, BAZ2B, BAZ2A [Compleat; PMID 11532953]
7. B-WICH complex: MYO1C, SMARCA5, SF3B1, DEK, ERCC6, MYBBP1A, SPEF2, DDX21, BAZ1B [CORUM; PMID 16603771]
8. ISW1b complex: SMARCA5, PSIP1, SMARCA1, HDGF, HDGFL1, HDGFL2, RBFOX1, HDGFL3 [Compleat; PMID 12482963]
9. SNF2H-BAZ1A complex: SMARCA5, BAZ1A [CORUM, Compleat, ComplexPortal; PMID 10655480, 14755292, 10747848]
10. chromatin accessibility complex: SMARCA5, SMARCA1, POLE3, CHRAC1, BAZ1A, BAZ1B [Compleat; PMID 14673157]
11. WICH: SMARCA5, BAZ1B [CORUM, Compleat, ComplexPortal, SIGNOR; PMID 19092802, 16514417, 15543136, 11980720, 14755292]
12. CERF chromatin remodelling complex, SMARCA5 variant: SMARCA5, CECR2 [ComplexPortal; PMID 15640247, 14755292, 28801535]
13. HuCHRAC complex: SMARCA5, POLE3, CHRAC1, BAZ1A [CORUM, Compleat, ComplexPortal; PMID 14759371, 10880450, 14755292, 12434153]
14. Nucleolar remodeling complex (NoRC complex): SMARCA5, BAZ2A [CORUM, Compleat, ComplexPortal, SPIKE; PMID 14755292, 16085498]
15. Remodeling and spacing factor (RSF) complex: SMARCA5, RSF1 [CORUM, Compleat, ComplexPortal; PMID 19398759, 14755292, 9836642]
16. chromatin silencing complex: RRP8, SUV39H1, SMARCA5, SIRT2, BAHD1, SIRT1, BAZ2A [Compleat; PMID 18485871, 19666599, 12697818]
17. Polycomb repressive complex 1 (PRC1, hPRC-H): CBX4, SMARCA5, HSPA1A, BMI1, PHC1, RING1, CBX2, PHC2, PHC3, SCMH1, RNF2, CBX8 [CORUM; PMID 12167701]
18. Polycomb repressive complex 1 (PRC1, hPRC-H): CBX4, SMARCA5, HSPA1A, YY1, BMI1, PHC1, RING1, CBX2, PHC2, PHC3, SCMH1, RNF2, CBX8 [CORUM; PMID 12167701]
19. B-WICH complex: MYO1C, SMARCA5, SF3B1, DEK, ERCC6, MYBBP1A, DDX21, BAZ1B [CORUM, ComplexPortal; PMID 26044184, 16603771, 16514417, 22586326, 25883140, 12769854, 23555303, 15558034, 14755292, 22147730, 24952918, 21326359, 21559432, 25435428]